Pathway figure: MAPK signaling to the translational machinery
Paper: Signaling Pathways Involved in the Regulation of mRNA Translation. Philippe P. Roux, et al. Mol Cell Biol. 2018 Jun 15;38(12):e00070-18. PMC5974435, F3
Automatic matches of the figure's words to Homo sapiens gene names (unchecked): ARAF, BRAF, DLK1, TSC2, EEF2K, EIF4B, PDCD4, DEPTOR, RPS6, APP

Caption: Schematic representation of MAPK signaling to the translational machinery. The Ras/ERK and p38MAPK pathways are activated by a wide range of stimuli, including cytokines, growth factors, and diverse environmental stresses. While many stimuli activate both MAPK pathways, stress stimuli and growth factors typically activate the p38MAPK and Ras/ERK signaling, respectively. While Ras/ERK signaling stimulates the activity of both RSK and MNK, the latter is also responsive to agonists of the p38MAPK pathway. MNK interacts with eIF4G and phosphorylates eIF4E on Ser209, a site that increases its oncogenic potential and facilitates the translation of specific mRNAs. Following activation of the Ras/ERK pathway, RSK phosphorylates rpS6, eIF4B, PDCD4, and eEF2K, which are important regulators of translation. RSK also modulates mTORC1 signaling by phosphorylating TSC2 and deptor. ERK and RSK regulate LKB1-dependent and -independent phosphorylation of raptor, resulting in increased mTORC1 signaling. ERK and RSK also collaborate in the regulation of ribosome biogenesis by promoting TIF-1A phosphorylation. Red T-bars represent inhibitory signals, whereas black arrows indicate stimulatory signals. P denotes phosphorylation. Abbreviations and detailed explanations about this signaling network are provided in the text.
